Trim9 (MGI:MGI:2137354)
Organism: Mus musculus
Type: Gene Ontology causal activity model

Annotated activities:
- Trim9 acts causally upstream of or within synaptic vesicle exocytosis [sequence orthology: GO_REF:0000008]
- Trim9 has protein binding; input Trim6 [physical interaction: PMID 11331580]
Other statements:
- Trim9 (located in cytoplasm) [direct assay: PMID 11331580]